Curated chemical-gene interactions, Comparative Toxicogenomics Database
Organism: Mus musculus

Interactions in context:
- the compound inhibits the reaction [Lipopolysaccharides results in increased expression of PTGS2] (PMID 16277019)

Compound: 4,8-bis(4-hydroxy-3-methoxyphenyl)-3,7-dioxabicyclo(3.3.0)octane-2,6-dione (MeSH C504605)
